ginsenoside F1
Homo sapiens, Comparative Toxicogenomics Database, MeSH C055327

Interactions in context:
- ginsenoside F1 inhibits the reaction [Galactose results in increased expression of CXCL8 mRNA] (PMID 29412148)
- ginsenoside F1 inhibits the reaction [Galactose results in increased secretion of CXCL8 protein] (PMID 29412148)
- ginsenoside F1 inhibits the reaction [Galactose results in increased secretion of IL6 protein] (PMID 29412148)
- ginsenoside F1 inhibits the reaction [Galactose affects the localization of RELA protein] (PMID 29412148)

Effects on cell and tissue processes:
- Genistein inhibits the reaction [ginsenoside F1 results in decreased cell-cell signaling], in Human Umbilical Vein Endothelial Cells, Cell Line (PMID 11488454)
- ginsenoside F1 results in decreased cell-cell signaling, in Human Umbilical Vein Endothelial Cells, Cell Line (PMID 11488454)
